Candidate Homo sapiens genes, from OCR of the figure and alias matching: TLR1, TLR6, TLR7, TLR4, TLR3, TLR9, TLR2, TIRAP, MYD88, TRAF6
Candidate Mus musculus genes, from OCR of the figure and alias matching: Tlr1, Tlr6, Tlr7, Tlr4, Tlr3, Tlr9, Tlr2, Tirap, Myd88, Traf6

Caption: Upon the invasion of mycobacteria, cellular TLRs trigger a MyD88-depentent TLR signaling cascade to initiate an inflammatory response. During the course of infection, the activated TLR signaling components and their down-stream target genes, particularly MyD88, are capable of inducing miR-124 expression, which in turn inhibits TLR signaling by directly targeting multiple components of the TLR pathway. The net result of miR-124 expression is an attenuation of the mycobacteria-triggered inflammatory response. The dashed lines indicate undefined functions.
Paper: Mycobacterium bovis BCG Triggered MyD88 Induces miR-124 Feedback Negatively Regulates Immune Response in Alveolar Epithelial Cells. Chunyan Ma, et al. PLoS One. 2014;9(4):e92419. PMC3976256, F9
Pathway figure: Mycobacterium bovis BCG Triggered MyD88 Induces miR-124 Feedback Negatively Regulates Immune Response in Alveolar Epithelial Cells
